Contribution of microglial cells to vascular development in the retina
Microglia Contribution to the Regulation of the Retinal and Choroidal Vasculature in Age-Related Macular Degeneration. C. Henrique Alves, et al. Cells. 2020 May;9(5):1217. PMC7290930, F1

Contribution of microglial cells to vascular development in the retina. (A) The activation of the MAS receptor is involved in the recruitment of microglia and vascular growth in the developing retina by activating the Notch signaling pathway. (A’) Microglial cells secrete CD95L that binds to its receptor CD95 on endothelial cells. The phosphorylation of the death domain by Src-family kinase results in the activation of PI3K signaling pathways, leading to the activation of AKT or ERK (A’’).

Text mining of the figure suggests these Homo sapiens genes: NOTCH1, JAG1, MAS1, FASLG, PIK3R1, PIK3R2, ARHGEF7, CBFA2T2, PPP1R13B, PPP1R12C, PIK3CA, PIK3CB, PIK3CD, PIK3CG, PIK3R3, PIK3R4, PIK3R5, PIK3R6, EPHB2, MAPK1, MAPK3, AKT1, AKT2, AKT3, KAT5, METTL8, ITFG1, TIPRL
